5-phospho-alpha-D-ribose 1-diphosphate biosynthesis in Salmonella typhimurium (strain LT2 / SGSC1412 / ATCC 700720)

Class: Metabolic intermediate biosynthesis

Sub-pathway: 5-phospho-alpha-D-ribose 1-diphosphate from D-ribose 5-phosphate (route I)
Step 1 of 1: Ribose-phosphate pyrophosphokinase, gene prs (STM1780), UniProt P0A1V6, EC 2.7.6.1
  D-ribose 5-phosphate + ATP = 5-phospho-alpha-D-ribose 1-diphosphate + AMP + H(+) [RHEA:15609] PMID:4306285, PMID:4324215, PMID:4346344, PMID:6277896
  Cofactors: Mg(2+)
  Regulation: Activated by inorganic phosphate (PubMed:4306285, PubMed:4324215). In addition to form a complex with ATP, Mg(2+) also acts as a cofactor (PubMed:4306285, PubMed:4324215). Strongly inhibited by ADP (or Mg-ADP) through competitive binding at the activation site and at a specific allosteric site (PubMed:4324215, PubMed:4346344, PubMed:6277896). Competitively inhibited by Ca(2+) (PubMed:4324215, PubMed:4346344).
  Location: Cytoplasm
  Evidence for the pathway: by sequence model
